Relations of Homo sapiens CTNND1 in Comparative Toxicogenomics Database, through Pathway Commons
Gene-to-gene relations here were derived automatically, often by joining two papers through a shared chemical. They need not mean that one gene acts on the other.

CTNND1 controls expression of CXCL8 [PMID 20172018].
CTNND1 has its state changed by ABCB1 [PMID 25728017, 28903495]; ALAD [PMID 16341691, 19515364, 20510440, 28903495, 30025905, 30081045]; ALDH2 [PMID 28212632, 28903495]; BACH1 [PMID 28903495, 36096218]; GCLM [PMID 25728017, 28903495]; GSTT1 [PMID 25728017, 28903495]; HECTD4 [PMID 28212632, 28903495]; MT2A [PMID 22005883, 28903495]; MYL2 [PMID 28212632, 28903495]; OGA; SLC11A2 [PMID 25483413, 28903495]; SLC4A7 [PMID 17687451, 28903495]; STIM1 [PMID 24953315, 28903495]; TRPC1 [PMID 24953315, 28903495]; VDR [PMID 19515364, 20692022, 23433214, 28903495].
CTNND1 is affected by 2,2',4,4'-Tetrabromodiphenyl ether [PMID 23146750]; 2,4,6-tribromophenol [PMID 31675489]; 2,4-dibromophenyl 2,4,6-tribromophenyl ether [PMID 31675489]; 3,3',4,4',5-pentachlorobiphenyl [PMID 23146750]; 3,3',5,5'-tetrabromobisphenol A [PMID 31675489]; 4,4'-sulfonyldiphenol [PMID 34186270]; Bisphenol B [PMID 34186270]; Cuprizon [PMID 34122009]; FR900359 [PMID 37730182]; Resveratrol [PMID 19167446, 23557933]; acrolein [PMID 32699268]; alpha-pinene [PMID 32699268]; benzo[a]pyrene [PMID 27901495]; bis(2-chloroethyl) sulfide [PMID 19845377]; bisphenol A [PMID 30903817, 31629898, 32145629, 34186270, 37567409]; butanal [PMID 26079696]; cadmium dichloride [PMID 25882684, 26472689]; caffeine [PMID 35688186]; cannabidiol [PMID 34122009]; cobalt dichloride [PMID 19320972]; copper(II) sulfate [PMID 19549813]; coumarin [PMID 35688186]; coumestrol [PMID 19167446]; cyclosporin A [PMID 20106945]; deguelin [PMID 33512557].
CTNND1 is affected by enzyme inhibitor [PMID 23301498]; ethyl methanesulfonate [PMID 23649840]; fenpyroximate [PMID 33512557]; formaldehyde [PMID 23649840]; fulvestrant [PMID 31601247]; gallic acid [PMID 34408198]; hexadecanoic acid [PMID 28073184]; hydralazine [PMID 17183730]; hydrogen peroxide [PMID 18603805, 21179406]; lead(0) [PMID 28903495]; lipopolysaccharide [PMID 20172018]; mangiferin [PMID 24912632]; menadione [PMID 20044591]; methotrexate [PMID 21678067, 24449571]; methyl methanesulfonate [PMID 23649840]; ochratoxin A [PMID 29098329]; ozone [PMID 32699268]; paracetamol [PMID 21420995, 33387578]; paraquat [PMID 24912632]; perfluorooctanoic acid [PMID 23146750]; phenol red [PMID 31629898]; picoxystrobin [PMID 33512557]; pyrimidifen [PMID 33512557]; quercetin [PMID 35688186]; ribonucleotide.
CTNND1 is affected by sodium arsenite [PMID 24431212]; sulforaphane [PMID 26833863]; sunitinib [PMID 31533062]; tebufenpyrad [PMID 33512557]; thifluzamide [PMID 33512557]; valproic acid [PMID 17183730, 23179753, 25979313]; volatile organic compound [PMID 32699268].